Candidate Homo sapiens genes, from OCR of the figure and alias matching: UGDH, ACLY, MDH1, HP, RER1

Caption: Pink arrow: upregulation; Dark arrow: downregulation; ACLY: probable ATP-citrate synthase subunit 1; ald: aldehyde dehydrogenase family; bgl1B: β-glucosidase 1B; 3-C-1-HThPP: 3-carboxy-1-hydroxypropyl-Thpp; DHL-E: dihydrolipoamide-E; E4P: D-erythrose-4P; GS: gutamine synthetase; HP: hydroxypyruvate; HTHPP: 2-hydroxyethyl-ThPP; lipoE: lipoamide-E; OSA: oxalosuccinate; NFD: N-formyl-derivatives; 2OG: 2-oxoglutarate; PEP: phosphoenolpyruvate; 3-PGA: 3-phospho-d-glycerate; SADHP-E: S-acetyldihydrolipoamide-E; SLipoE: S-succinyldihydrolipoamide-E; S-7-P: D-sedoheptulose-7P; UCG: UDP-glucuronate decarboxylase; UGDH: UDP-glucose 6-dehydrogenase.
Paper: Comparative transcriptome analysis reveals candidate genes related to cadmium accumulation and tolerance in two almond mushroom (Agaricus brasiliensis) strains with contrasting cadmium tolerance. Peng-Hu Liu, et al. PLoS One. 2020;15(9):e0239617. PMC7523953, Fig 4
Pathway figure: Comparative transcriptome analysis reveals candidate genes related to cadmium accumulation and tolerance in two almond mushroom (Agaricus brasiliensis) strains with contrasting cadmium tolerance
